EC 2.4.1.53: poly(ribitol-phosphate) beta-glucosyltransferase

Reaction catalysed:
- 4-O-[(D-ribitylphospho)(n)-D-ribitylphospho-(2R)-glycerylphospho]-N-acetyl-beta-D-mannosaminyl-(1->4)-N-acetyl-alpha-D-glucosaminyl di-trans,octa-cis-undecaprenyl diphosphate + n UDP-alpha-D-glucose = 4-O-[(2-beta-D-glucosyl-D-ribitylphospho)(n)-D-ribitylphospho-(2R)-glycerylphospho]-N-acetyl-beta-D-mannosaminyl-(1->4)-N-acetyl-alpha-D-glucosaminyl di-trans,octa-cis-undecaprenyl diphosphate + n UDP + n H(+)
Other names: UDP-D-glucose polyribitol phosphate glucosyl transferase
Comments:
- Involved in the biosynthesis of poly ribitol phosphate teichoic acids in the cell wall of the bacterium Bacillus subtilis W23.
- This enzyme adds a beta-D-glucose to the hydroxyl group at the 2 position of the ribitol phosphate units.
Class: Transferases (EC 2.-.-.-) > Glycosyltransferases (EC 2.4.-.-) > Hexosyltransferases (EC 2.4.1.-)
Rhea reactions: 4-O-[(D-ribitylphospho)(n)-D-ribitylphospho-(2R)-glycerylphospho]-N-acetyl-beta-D-mannosaminyl-(1->4)-N-acetyl-alpha-D-glucosaminyl di-trans,octa-cis-undecaprenyl diphosphate + n UDP-alpha-D-glucose = 4-O-[(2-beta-D-glucosyl-D-ribitylphospho)(n)-D-ribitylphospho-(2R)-glycerylphospho]-N-acetyl-beta-D-mannosaminyl-(1->4)-N-acetyl-alpha-D-glucosaminyl di-trans,octa-cis-undecaprenyl diphosphate + n UDP + n H(+) (RHEA:10068)
Pathways recorded on its proteins:
- Cell wall biogenesis; poly(ribitol phosphate) teichoic acid biosynthesis (1)

Swiss-Prot proteins (1 in 1 organisms):
- Bacillus spizizenii (strain ATCC 23059 / NRRL B-14472 / W23) (Bacillus subtilis subsp. spizizenii): tarQ (E0U4V7)
